L-proline + 2-oxoglutarate + O2 = trans-3-hydroxy-L-proline + succinate + CO2
Rhea reaction RHEA:82159

Left side:
- L-proline [L-proline zwitterion]: CHEBI:60039; formula C5H9NO2, charge 0; SMILES O=C([O-])[C@@H]1CCC[NH2+]1
- 2-oxoglutarate [2-oxoglutarate(2−)]: CHEBI:16810; formula C5H4O5, charge -2; SMILES O=C([O-])CCC(=O)C(=O)[O-]
- O2 [dioxygen]: CHEBI:15379; formula O2, charge 0; SMILES O=O
Right side:
- trans-3-hydroxy-L-proline [trans-3-hydroxy-L-proline zwitterion]: CHEBI:57938; formula C5H9NO3, charge 0; SMILES O=C([O-])[C@H]1[NH2+]CC[C@@H]1O
- succinate [succinate(2−)]: CHEBI:30031; formula C4H4O4, charge -2; SMILES O=C([O-])CCC(=O)[O-]
- CO2 [carbon dioxide]: CHEBI:16526; formula CO2, charge 0; SMILES O=C=O
Reaction SMILES (left to right): O=C([O-])[C@@H]1CCC[NH2+]1.O=C([O-])CCC(=O)C(=O)[O-].O=O>>O=C([O-])[C@H]1[NH2+]CC[C@@H]1O.O=C([O-])CCC(=O)[O-].O=C=O
Status: approved, chemically balanced.

Enzymes curated in Swiss-Prot (2 proteins, 2 organisms):
- Metarhizium majus (strain ARSEF 297): ppzD, 2-oxoglutarate-Fe(II) type oxidoreductase ppzD (A0A455ZMR3; physiological direction left-to-right; experimental; PMID:38578094)
- Metarhizium rileyi (Nomuraea rileyi): ppzD, 2-oxoglutarate-Fe(II) type oxidoreductase ppzD (A0A166YZY4; physiological direction left-to-right; by similarity)

Literature: PMID:38578094
